Reactive Oxygen Species (part 2 of 6)
Rattus norvegicus, Comparative Toxicogenomics Database, MeSH D017382

- [Acrylamide results in increased detection of oxidative stress] which results in increased abundance of Reactive Oxygen Species, in Hepatic Stellate Cells, Cell Line, Transformed (PMID 38740238)
- agomelatine inhibits the reaction [[[Cadmium Chloride results in increased abundance of Cadmium] which results in increased detection of oxidative stress] which results in increased abundance of Reactive Oxygen Species], in Lung (PMID 37819390)
- [Aldicarb results in increased detection of oxidative stress] which results in increased abundance of Reactive Oxygen Species, in Kidney (PMID 39889879)
- alpha-Tocopherol inhibits the reaction [[Cadmium results in increased detection of oxidative stress] which results in increased abundance of Reactive Oxygen Species], in Kidney Tubules, Proximal, Cell Line, Transformed, Intracellular Space (PMID 38289529)
- [aluminum phosphide results in increased detection of oxidative stress] which results in increased abundance of Reactive Oxygen Species, in Heart (PMID 34139304)
- Amlodipine inhibits the reaction [[Iohexol results in increased detection of oxidative stress] which results in increased abundance of Reactive Oxygen Species], in Kidney, Intracellular Space (PMID 36207783)
- andrographolide inhibits the reaction [[Lipopolysaccharides results in increased detection of oxidative stress] which results in increased abundance of Reactive Oxygen Species], in Aorta (PMID 38229310)
- Anisomycin inhibits the reaction [evodiamine inhibits the reaction [[Bortezomib results in increased detection of oxidative stress] which results in increased abundance of Reactive Oxygen Species]], in Ganglia, Spinal, Neurons (PMID 38010754)
- Anisomycin inhibits the reaction [evodiamine inhibits the reaction [[Bortezomib results in increased detection of oxidative stress] which results in increased abundance of Reactive Oxygen Species]], in Schwann Cells, Cell Line, Transformed (PMID 38010754)
- [Arsenic results in increased detection of oxidative stress] which results in increased abundance of Reactive Oxygen Species, in Testis (PMID 36813806)
- Atractyloside inhibits the reaction [cilnidipine inhibits the reaction [[Iohexol results in increased detection of oxidative stress] which results in increased abundance of Reactive Oxygen Species]], in Kidney, Intracellular Space (PMID 36207783)
- Atractyloside promotes the reaction [[Iohexol results in increased detection of oxidative stress] which results in increased abundance of Reactive Oxygen Species], in Kidney, Intracellular Space (PMID 36207783)
- BAG5 protein inhibits the reaction [lipoxin A4 methyl ester inhibits the reaction [[Ketamine results in increased detection of oxidative stress] which results in increased abundance of Reactive Oxygen Species]], in PC12 Cells (PMID 34670429)
- [bisphenol A results in increased detection of oxidative stress] which results in increased abundance of Reactive Oxygen Species, in Insulin-Secreting Cells, Cell Line, Tumor (PMID 35461094)
- [Bortezomib results in increased detection of oxidative stress] which results in increased abundance of Reactive Oxygen Species, in Ganglia, Spinal, Neurons (PMID 38010754)
- [Bortezomib results in increased detection of oxidative stress] which results in increased abundance of Reactive Oxygen Species, in Schwann Cells, Cell Line, Transformed (PMID 38010754)
- [[Cadmium Chloride results in increased abundance of Cadmium] which affects detection of oxidative stress] which results in increased abundance of Reactive Oxygen Species, in Ovary (PMID 33280922)
- [[Cadmium Chloride results in increased abundance of Cadmium] which affects detection of oxidative stress] which results in increased abundance of Reactive Oxygen Species, in Uterus (PMID 33280922)
- [[Cadmium Chloride results in increased abundance of Cadmium] which results in increased detection of oxidative stress] which results in increased abundance of Reactive Oxygen Species, in Lung (PMID 37819390)
- [Cadmium results in increased detection of oxidative stress] which results in increased abundance of Reactive Oxygen Species, in Kidney Tubules, Proximal, Cell Line, Transformed, Intracellular Space (PMID 38289529)
- [Cadmium results in increased detection of oxidative stress] which results in increased abundance of Reactive Oxygen Species, in Kidney Tubules, Proximal, Cells, Cultured, Intracellular Space (PMID 38255838)
- [Cadmium results in increased detection of oxidative stress] which results in increased abundance of Reactive Oxygen Species, in Testis (PMID 39536426)
- [cannabigerol results in increased detection of oxidative stress] which results in increased abundance of Reactive Oxygen Species, in Plasma (PMID 36796712)
- [cannabigerol results in increased detection of oxidative stress] which results in increased abundance of Reactive Oxygen Species, in Liver (PMID 36796712)
- [Chlorpyrifos results in increased detection of oxidative stress] which results in increased abundance of Reactive Oxygen Species, in Brain (PMID 35448458)
- cilnidipine inhibits the reaction [[Iohexol results in increased detection of oxidative stress] which results in increased abundance of Reactive Oxygen Species], in Kidney, Intracellular Space (PMID 36207783)
- [Cyclophosphamide results in increased detection of oxidative stress] which results in increased abundance of Reactive Oxygen Species, in Hepatic Stellate Cells, Cell Line, Transformed (PMID 38740238)
- Dexmedetomidine inhibits the reaction [[Hydrogen Peroxide results in increased detection of oxidative stress] which results in increased abundance of Reactive Oxygen Species], in PC12 Cells (PMID 34121490)
- diallyl disulfide inhibits the reaction [[Cadmium results in increased detection of oxidative stress] which results in increased abundance of Reactive Oxygen Species], in Testis (PMID 39536426)
- Dietary Fats promotes the reaction [[Permethrin results in increased detection of oxidative stress] which results in increased abundance of Reactive Oxygen Species], in Heart (PMID 34224971)
- [Dietary Fats results in increased detection of oxidative stress] which results in increased abundance of Reactive Oxygen Species, in Heart (PMID 34224971)
- [Diethylhexyl Phthalate results in increased detection of oxidative stress] which results in increased abundance of Reactive Oxygen Species, in Kidney, Mitochondria (PMID 35510228)
- [Diethylhexyl Phthalate results in increased detection of oxidative stress] which results in increased abundance of Reactive Oxygen Species, in Liver (PMID 28065941)
- Doxorubicin inhibits the reaction [[9,10-Dimethyl-1,2-benzanthracene results in increased detection of oxidative stress] which results in increased abundance of Reactive Oxygen Species], in Mammary Glands, Animal (PMID 39214269)
- [Doxorubicin results in increased detection of oxidative stress] which results in increased abundance of Reactive Oxygen Species, in Myocytes, Cardiac, Cell Line (PMID 39089415)
- [Doxorubicin results in increased detection of oxidative stress] which results in increased abundance of Reactive Oxygen Species, in Heart (PMID 39214269)
- elaidic acid promotes the reaction [[Acrylamide results in increased detection of oxidative stress] which results in increased abundance of Reactive Oxygen Species], in Hepatic Stellate Cells, Cell Line, Transformed (PMID 38740238)
- [elaidic acid results in increased detection of oxidative stress] which results in increased abundance of Reactive Oxygen Species, in Hepatic Stellate Cells, Cell Line, Transformed (PMID 38740238)
- evodiamine inhibits the reaction [[Bortezomib results in increased detection of oxidative stress] which results in increased abundance of Reactive Oxygen Species], in Ganglia, Spinal, Neurons (PMID 38010754)
- evodiamine inhibits the reaction [[Bortezomib results in increased detection of oxidative stress] which results in increased abundance of Reactive Oxygen Species], in Schwann Cells, Cell Line, Transformed (PMID 38010754)
- fisetin inhibits the reaction [[Arsenic results in increased detection of oxidative stress] which results in increased abundance of Reactive Oxygen Species], in Testis (PMID 36813806)
- gastrodin inhibits the reaction [[Glucose results in increased detection of oxidative stress] which results in increased abundance of Reactive Oxygen Species], in Myocytes, Cardiac, Cell Line (PMID 33764184)
- [Glucose results in increased detection of oxidative stress] which results in increased abundance of Reactive Oxygen Species, in Myocytes, Cardiac, Cell Line (PMID 33764184)
- GSK3B protein affects the reaction [[Matrines results in increased detection of oxidative stress] which results in increased abundance of Reactive Oxygen Species], in Kidney Tubules, Proximal, Epithelial Cells, Cell Line, Intracellular Space (PMID 37075934)
- [Hydrogen Peroxide results in increased detection of oxidative stress] which results in increased abundance of Reactive Oxygen Species, in PC12 Cells (PMID 34121490)
- [Hydrogen Peroxide results in increased detection of oxidative stress] which results in increased abundance of Reactive Oxygen Species, in Granulosa Cells, Cells, Cultured (PMID 32954801)
- [Iohexol results in increased detection of oxidative stress] which results in increased abundance of Reactive Oxygen Species, in Kidney, Intracellular Space (PMID 36207783)
- [Ketamine results in increased detection of oxidative stress] which results in increased abundance of Reactive Oxygen Species, in PC12 Cells (PMID 34670429)
- KN 93 inhibits the reaction [[Iohexol results in increased detection of oxidative stress] which results in increased abundance of Reactive Oxygen Species], in Kidney, Intracellular Space (PMID 36207783)
- [Lipopolysaccharides results in increased detection of oxidative stress] which results in increased abundance of Reactive Oxygen Species, in Aorta (PMID 38229310)
- lipoxin A4 methyl ester inhibits the reaction [[Ketamine results in increased detection of oxidative stress] which results in increased abundance of Reactive Oxygen Species], in PC12 Cells (PMID 34670429)
- Lithium Chloride inhibits the reaction [[Matrines results in increased detection of oxidative stress] which results in increased abundance of Reactive Oxygen Species], in Kidney Tubules, Proximal, Epithelial Cells, Cell Line, Intracellular Space (PMID 37075934)
- MALT1 protein inhibits the reaction [Micafungin inhibits the reaction [[Doxorubicin results in increased detection of oxidative stress] which results in increased abundance of Reactive Oxygen Species]], in Myocytes, Cardiac, Cell Line (PMID 39089415)
- [Matrines results in increased detection of oxidative stress] which results in increased abundance of Reactive Oxygen Species, in Kidney Tubules, Proximal, Epithelial Cells, Cell Line, Intracellular Space (PMID 37075934)
- Melatonin inhibits the reaction [[Monocrotaline results in increased detection of oxidative stress] which results in increased abundance of Reactive Oxygen Species], in Liver (PMID 37350538)
- Melatonin inhibits the reaction [[Monocrotaline results in increased detection of oxidative stress] which results in increased abundance of Reactive Oxygen Species], in Liver, Capillaries, Endothelial Cells, Cells, Cultured, Intracellular Space (PMID 37350538)
- Metformin inhibits the reaction [[Chlorpyrifos results in increased detection of oxidative stress] which results in increased abundance of Reactive Oxygen Species], in Brain (PMID 35448458)
- Micafungin inhibits the reaction [[Doxorubicin results in increased detection of oxidative stress] which results in increased abundance of Reactive Oxygen Species], in Myocytes, Cardiac, Cell Line (PMID 39089415)
- MIR134 inhibits the reaction [Dexmedetomidine inhibits the reaction [[Hydrogen Peroxide results in increased detection of oxidative stress] which results in increased abundance of Reactive Oxygen Species]], in PC12 Cells (PMID 34121490)
- MIR136 promotes the reaction [[Paraquat results in increased detection of oxidative stress] which results in increased abundance of Reactive Oxygen Species], in PC12 Cells (PMID 35236239)
- MIR22 affects the reaction [lipoxin A4 methyl ester inhibits the reaction [[Ketamine results in increased detection of oxidative stress] which results in increased abundance of Reactive Oxygen Species]], in PC12 Cells (PMID 34670429)
- MIR22 inhibits the reaction [lipoxin A4 methyl ester inhibits the reaction [[Ketamine results in increased detection of oxidative stress] which results in increased abundance of Reactive Oxygen Species]], in PC12 Cells (PMID 34670429)
- [Monocrotaline results in increased detection of oxidative stress] which results in increased abundance of Reactive Oxygen Species, in Liver (PMID 37350538)
- [Monocrotaline results in increased detection of oxidative stress] which results in increased abundance of Reactive Oxygen Species, in Liver, Capillaries, Endothelial Cells, Cells, Cultured, Intracellular Space (PMID 37350538)
- morroniside inhibits the reaction [[Hydrogen Peroxide results in increased detection of oxidative stress] which results in increased abundance of Reactive Oxygen Species], in Granulosa Cells, Cells, Cultured (PMID 32954801)
- NFE2L2 protein affects the reaction [gastrodin inhibits the reaction [[Glucose results in increased detection of oxidative stress] which results in increased abundance of Reactive Oxygen Species]], in Myocytes, Cardiac, Cell Line (PMID 33764184)
- NFE2L2 protein affects the reaction [[Matrines results in increased detection of oxidative stress] which results in increased abundance of Reactive Oxygen Species], in Kidney Tubules, Proximal, Epithelial Cells, Cell Line, Intracellular Space (PMID 37075934)
- Nifedipine inhibits the reaction [[Iohexol results in increased detection of oxidative stress] which results in increased abundance of Reactive Oxygen Species], in Kidney, Intracellular Space (PMID 36207783)
- norwogonin inhibits the reaction [[Oxygen deficiency results in increased detection of oxidative stress] which results in increased abundance of Reactive Oxygen Species], in PC12 Cells (PMID 33413359)
- [Oxygen deficiency results in increased detection of oxidative stress] which results in increased abundance of Reactive Oxygen Species, in PC12 Cells (PMID 33413359)
- [Palmitic Acid results in increased detection of oxidative stress] which results in increased abundance of Reactive Oxygen Species, in Myoblasts, Cell Line (PMID 33604948)
- [Paraquat results in increased detection of oxidative stress] which results in increased abundance of Reactive Oxygen Species, in PC12 Cells (PMID 35236239)
- [Pentylenetetrazole results in increased detection of oxidative stress] which results in increased abundance of Reactive Oxygen Species, in Brain (PMID 35833322)
- Permethrin promotes the reaction [[Dietary Fats results in increased detection of oxidative stress] which results in increased abundance of Reactive Oxygen Species], in Heart (PMID 34224971)
- [Permethrin results in increased detection of oxidative stress] which results in increased abundance of Reactive Oxygen Species, in Heart (PMID 34224971)
- Quercetin inhibits the reaction [[Diethylhexyl Phthalate results in increased detection of oxidative stress] which results in increased abundance of Reactive Oxygen Species], in Kidney, Mitochondria (PMID 35510228)
- Resveratrol inhibits the reaction [MIR136 promotes the reaction [[Paraquat results in increased detection of oxidative stress] which results in increased abundance of Reactive Oxygen Species]], in PC12 Cells (PMID 35236239)
- Resveratrol inhibits the reaction [[Paraquat results in increased detection of oxidative stress] which results in increased abundance of Reactive Oxygen Species], in PC12 Cells (PMID 35236239)
- [Rotenone results in increased detection of oxidative stress] which results in increased abundance of Reactive Oxygen Species, in Liver (PMID 35253580)
- Sirolimus inhibits the reaction [morroniside inhibits the reaction [[Hydrogen Peroxide results in increased detection of oxidative stress] which results in increased abundance of Reactive Oxygen Species]], in Granulosa Cells, Cells, Cultured (PMID 32954801)
- SIRT3 protein affects the reaction [Melatonin inhibits the reaction [[Monocrotaline results in increased detection of oxidative stress] which results in increased abundance of Reactive Oxygen Species]], in Liver, Capillaries, Endothelial Cells, Cells, Cultured, Intracellular Space (PMID 37350538)
- [Streptozocin results in increased detection of oxidative stress] which results in increased abundance of Reactive Oxygen Species, in Heart (PMID 32812462)
- Taurine inhibits the reaction [[aluminum phosphide results in increased detection of oxidative stress] which results in increased abundance of Reactive Oxygen Species], in Heart (PMID 34139304)
- [[Vehicle Emissions results in increased abundance of Particulate Matter] which results in increased detection of oxidative stress] which results in increased abundance of Reactive Oxygen Species, in Prefrontal Cortex, Neuroglia, Cells, Cultured, Intracellular Space (PMID 33008094)
- Vitamin E inhibits the reaction [[Diethylhexyl Phthalate results in increased detection of oxidative stress] which results in increased abundance of Reactive Oxygen Species], in Kidney, Mitochondria (PMID 35510228)
- Vitamin U inhibits the reaction [[Pentylenetetrazole results in increased detection of oxidative stress] which results in increased abundance of Reactive Oxygen Species], in Brain (PMID 35833322)
- Reactive Oxygen Species results in increased DNA modification, in Hippocampus (PMID 29085557)
- Reactive Oxygen Species results in increased glutathione metabolic process, in Cerebral Cortex (PMID 29085557)
- [[AGT protein modified form results in increased abundance of Reactive Oxygen Species] which results in increased activity of TRPC6 protein] which results in increased inorganic cation import across plasma membrane, in Kidney, Podocytes, Cells, Cultured (PMID 24037962)
- cordycepin inhibits the reaction [[Hydrogen Peroxide results in increased abundance of Reactive Oxygen Species] which results in increased intrinsic apoptotic signaling pathway in response to oxidative stress], in Insulin-Secreting Cells, Cell Line, Tumor (PMID 35196519)
- [Hydrogen Peroxide results in increased abundance of Reactive Oxygen Species] which results in increased intrinsic apoptotic signaling pathway in response to oxidative stress, in Insulin-Secreting Cells, Cell Line, Tumor (PMID 35196519)
- Reactive Oxygen Species results in increased lipid oxidation, in Prefrontal Cortex (PMID 29085557)
- [Reactive Oxygen Species results in increased lipid oxidation] which results in increased abundance of Lipid Peroxides, in Prefrontal Cortex (PMID 29085557)
- [[Carbon Monoxide results in increased activity of XDH protein] which results in increased abundance of Reactive Oxygen Species] which results in increased membrane lipid catabolic process, in Brain (PMID 1447108)
- Carbonyl Cyanide m-Chlorophenyl Hydrazone inhibits the reaction [[diethyl maleate results in increased abundance of Reactive Oxygen Species] which results in increased membrane lipid catabolic process], in Hepatocytes, Cells, Cultured (PMID 10967318)
- Carbonyl Cyanide m-Chlorophenyl Hydrazone inhibits the reaction [[Ethyl Methanesulfonate results in increased abundance of Reactive Oxygen Species] which results in increased membrane lipid catabolic process], in Hepatocytes, Cells, Cultured (PMID 10967318)
- [diethyl maleate results in increased abundance of Reactive Oxygen Species] which results in increased membrane lipid catabolic process, in Hepatocytes, Cells, Cultured (PMID 10967318)
- [Ethyl Methanesulfonate results in increased abundance of Reactive Oxygen Species] which results in increased membrane lipid catabolic process, in Hepatocytes, Cells, Cultured (PMID 10967318)
- Reactive Oxygen Species results in increased membrane lipid catabolic process, in Brain (PMID 1447108)
- Reactive Oxygen Species results in increased membrane lipid catabolic process, in Microsomes, Liver (PMID 3020934, 7718302)
- [Sevoflurane results in increased membrane lipid catabolic process] which results in increased abundance of Reactive Oxygen Species, in Hippocampus (PMID 37494465)
- [XDH protein results in increased abundance of Reactive Oxygen Species] which results in increased membrane lipid catabolic process, in Brain (PMID 1447108)
- [Acetylcysteine results in decreased abundance of Reactive Oxygen Species] inhibits the reaction [Nifedipine results in increased negative regulation of cell population proliferation], in Kidney, Epithelial Cells, Cell Line (PMID 32522578)
- [geraniol results in increased negative regulation of cellular response to hypoxia] which results in decreased abundance of Reactive Oxygen Species, in Heart Ventricles, Myocytes, Cardiac, Cells, Cultured (PMID 28131760)
- [Acetylcysteine results in decreased abundance of Reactive Oxygen Species] inhibits the reaction [Palmitic Acid results in increased negative regulation of mitochondrial membrane potential], in Myocytes, Cardiac, Cell Line, Mitochondria (PMID 35235096)
- [TEMPO results in decreased abundance of Reactive Oxygen Species] inhibits the reaction [Palmitic Acid results in increased negative regulation of mitochondrial membrane potential], in Myocytes, Cardiac, Cell Line, Mitochondria (PMID 35235096)
- [diphenyleneiodonium results in increased negative regulation of NAD(P)H oxidase activity] which results in decreased abundance of Reactive Oxygen Species, in Spermatozoa (PMID 21089161)
- [Hydrogen Peroxide results in increased abundance of Reactive Oxygen Species] which results in increased positive regulation of cell death, in Astrocytes, Cells, Cultured (PMID 24376630)
- [Paraquat results in increased abundance of Reactive Oxygen Species] which results in increased positive regulation of cell death, in Astrocytes, Cells, Cultured (PMID 24376630)
- [[[N-(1,3-dimethylbutyl)-N'-phenyl-p-phenylenediamine quinone results in increased activity of AHR protein] which results in increased abundance of Reactive Oxygen Species] which affects regulation of autophagosome assembly] which results in increased positive regulation of cellular senescence, in Embryo, Mammalian, Myocytes, Cardiac, Cell Line (PMID 38604309)
- [[Iron co-treated with Ascorbic Acid] results in increased abundance of Reactive Oxygen Species] which results in increased positive regulation of DNA catabolic process, in Liver, Cell Nucleus (PMID 1764212)
- [[Iron co-treated with Bleomycin] results in increased abundance of Reactive Oxygen Species] which results in increased positive regulation of DNA catabolic process, in Liver, Cell Nucleus (PMID 1764212)
- [Iron results in increased abundance of Reactive Oxygen Species] which results in increased positive regulation of DNA catabolic process, in Liver, Cell Nucleus (PMID 1764212)
- alpha-Tocopherol inhibits the reaction [[Sodium Fluoride results in increased positive regulation of NAD(P)H oxidase activity] which results in increased abundance of Reactive Oxygen Species], in Spermatozoa (PMID 21089161)
- [Sodium Fluoride results in increased positive regulation of NAD(P)H oxidase activity] which results in increased abundance of Reactive Oxygen Species, in Spermatozoa (PMID 21089161)
- 2-methyl-2H-pyrazole-3-carboxylic acid (2-methyl-4-o-tolylazophenyl)amide inhibits the reaction [[N-(1,3-dimethylbutyl)-N'-phenyl-p-phenylenediamine quinone results in increased positive regulation of reactive oxygen species biosynthetic process] which results in increased abundance of Reactive Oxygen Species], in Embryo, Mammalian, Myocytes, Cardiac, Cell Line, Mitochondria (PMID 38604309)
- albiflorin inhibits the reaction [[[APP protein alternative form binds to APP protein alternative form] which results in increased positive regulation of reactive oxygen species biosynthetic process] which results in increased abundance of Reactive Oxygen Species], in Hippocampus, Neurons (PMID 25938872)
- aloe emodin inhibits the reaction [[[APP protein alternative form binds to APP protein alternative form] which results in increased positive regulation of reactive oxygen species biosynthetic process] which results in increased abundance of Reactive Oxygen Species], in Hippocampus, Neurons (PMID 25938872)
- bellidifolin inhibits the reaction [[Isoproterenol results in increased positive regulation of reactive oxygen species biosynthetic process] which results in increased abundance of Reactive Oxygen Species], in Myocytes, Cardiac, Cell Line (PMID 37528096)
- [Cisplatin results in increased positive regulation of reactive oxygen species biosynthetic process] which results in increased abundance of Reactive Oxygen Species, in Testis (PMID 37915485)
- [cyanoginosin-LA results in increased positive regulation of reactive oxygen species biosynthetic process] which results in increased abundance of Reactive Oxygen Species, in Neutrophils, Cells, Cultured (PMID 18405933)
- [cyanoginosin LR results in increased positive regulation of reactive oxygen species biosynthetic process] which results in increased abundance of Reactive Oxygen Species, in Neutrophils, Cells, Cultured (PMID 18405933)
- [Doxorubicin results in increased positive regulation of reactive oxygen species biosynthetic process] which results in increased abundance of Reactive Oxygen Species, in Heart, Cell Line (PMID 38984448)
- gardenoside inhibits the reaction [[IL1B protein results in increased positive regulation of reactive oxygen species biosynthetic process] which results in increased abundance of Reactive Oxygen Species], in Chondrocytes, Cells, Cultured (PMID 36512848)
- [Isoproterenol results in increased positive regulation of reactive oxygen species biosynthetic process] which results in increased abundance of Reactive Oxygen Species, in Myocytes, Cardiac, Cell Line (PMID 37528096)
- [Lipopolysaccharides results in increased positive regulation of reactive oxygen species biosynthetic process] which results in increased abundance of Reactive Oxygen Species, in Microglia (PMID 29375565)
- [microcystin YR results in increased positive regulation of reactive oxygen species biosynthetic process] which results in increased abundance of Reactive Oxygen Species, in Neutrophils, Cells, Cultured (PMID 18405933)
- [N-(1,3-dimethylbutyl)-N'-phenyl-p-phenylenediamine quinone results in increased positive regulation of reactive oxygen species biosynthetic process] which results in increased abundance of Reactive Oxygen Species, in Embryo, Mammalian, Myocytes, Cardiac, Cell Line, Mitochondria (PMID 38604309)
- neohesperidin inhibits the reaction [[[APP protein alternative form binds to APP protein alternative form] which results in increased positive regulation of reactive oxygen species biosynthetic process] which results in increased abundance of Reactive Oxygen Species], in Hippocampus, Neurons (PMID 25938872)
- [Oxygen deficiency results in increased positive regulation of reactive oxygen species biosynthetic process] which results in increased abundance of Reactive Oxygen Species, in Myoblasts, Cardiac, Cell Line (PMID 28983604)
- platycodin D inhibits the reaction [[Lipopolysaccharides results in increased positive regulation of reactive oxygen species biosynthetic process] which results in increased abundance of Reactive Oxygen Species], in Microglia (PMID 29375565)
- protosappanin A inhibits the reaction [[Doxorubicin results in increased positive regulation of reactive oxygen species biosynthetic process] which results in increased abundance of Reactive Oxygen Species], in Heart, Cell Line (PMID 38984448)
- rhoifolin inhibits the reaction [[Cisplatin results in increased positive regulation of reactive oxygen species biosynthetic process] which results in increased abundance of Reactive Oxygen Species], in Testis (PMID 37915485)
- sanggenone C inhibits the reaction [[Oxygen deficiency results in increased positive regulation of reactive oxygen species biosynthetic process] which results in increased abundance of Reactive Oxygen Species], in Myoblasts, Cardiac, Cell Line (PMID 28983604)
- [Sevoflurane results in increased positive regulation of reactive oxygen species biosynthetic process] which results in increased abundance of Reactive Oxygen Species, in Hippocampus (PMID 37494465)
- TBX2 protein promotes the reaction [[Sevoflurane results in increased positive regulation of reactive oxygen species biosynthetic process] which results in increased abundance of Reactive Oxygen Species], in Hippocampus (PMID 37494465)
- theaflavin-3,3'-digallate inhibits the reaction [[IL1B protein results in increased positive regulation of reactive oxygen species biosynthetic process] which results in increased abundance of Reactive Oxygen Species], in Cartilage, Articular, Chondrocytes, Cells, Cultured (PMID 35847580)
- N-(oxo-5,6-dihydrophenanthridin-2-yl)-N,N-dimethylacetamide hydrochloride inhibits the reaction [[[Oxygen deficiency co-treated with Blood Glucose deficiency] results in increased positive regulation of reactive oxygen species metabolic process] which results in increased abundance of Reactive Oxygen Species analog], in Lung (PMID 25221900)
- [[Oxygen deficiency co-treated with Blood Glucose deficiency] results in increased positive regulation of reactive oxygen species metabolic process] which results in increased abundance of Reactive Oxygen Species analog, in Lung (PMID 25221900)
